# conserved hypothetical protein (PA2484)

Organism: Pseudomonas aeruginosa PAO1
Location: Cytoplasmic
Specific function: DNA binding

## Gene Ontology
Function: DNA binding